Caption: Major mechanisms of leukocyte cell loss in AIDS. Two models for cell death in AIDS are the direct and indirect killing of leukocytes during disease progression. Direct killing, or killing of virus-infected cells, is presumed to be virus-mediated or to occur via immune surveillance of virus-infected cells, most often by killer T cells. The virus-infected cells are predominately memory T cells with the phenotype CD4+CD45RA- or CD4+CD45RA+Fas and are primarily killed by cytotoxic T cells in a Fas-independent manner []. Indirect cell death, or killing of uninfected "bystander" cells, has also been documented in vivo. All leukocytes, including uninfected bystander cells, can be activated, with up-regulation of Fas/FasL and other death mediators, after contact with HIV-infected cells or HIV antigens such as soluble tat, gp120, vpr, and nef [,,,,]. Thus HIV gene expression contributes to both direct and indirect killing mechanisms. Contact with death ligands like FasL causes apoptosis of activated cells through Fas/FasL signaling. Tregs are major effectors of bystander killing. The finding that HIV+ cells are less susceptible to Fas/FasL killing means that HIV+ cells become enriched when Fas-mediated apoptosis is the major death pathway.
Paper: Role of the Fas/FasL pathway in HIV or SIV disease. Bhawna Poonia, et al. Retrovirology. 2009;6:91-91. PMC2772842, F1
Pathway figure: Major mechanisms of leukocyte cell loss in AIDS
